Organism: Pseudomonas stutzeri A1501
Source: RegPrecise 3
Regulator type: RNA regulatory element
Size: 1 genes in 1 operons
Method: comparative genomics reconstruction; positions are relative to the first gene's start codon

Regulated operons:
Operon COG2119
  Element: GCCGCCGTCCTTGGG... at -215 (score 43.6)
  COG2119 (PST_1115): Probable transmembrane protein

Regulon: yybP-ykoY regulon
Regulator family: RF00080
Regulog: yybP-ykoY - Pseudomonadaceae
